Possible Homo sapiens genes, matched automatically to the figure's text: CBS, EFS, AGT, PGF, NOX1

Caption: PVAT (perivascular adipose tissue) regulates vascular tone through relaxing factors and contractile factors. PVAT adipocytes express CBS (cystathionine β-synthase), CSE (cystathionine γ-lyase) and eNOS (endothelial nitric oxide synthase). CBS and CSE catalyze generation of H2S (hydrogen sulfide) from cysteine, which induces VSMC (vascular smooth muscle cells) dilation by opening BKCa (calcium activated K+-channels) on VSMC, and eNOS-dependent NO production from L-arginine which induces vasodilation mediated by the cGMP signaling pathway. Additionally, EFS (electrical field stimulation) induces PVAT adipocytes to release adiponectin, PGI2 and CGRP which induce vasodilation as well. On the other side, EFS induces PVAT release of 5-HT, dopamine and norepinephrine which cause VSMC contraction thorough adrenergic receptors (AdR) on VSMC. EFS also induces VSMC contraction by stimulating secretion of PGF2a, chemerin and O2.- from PVAT adipocytes. Additionally, PVAT adipocyte-derived calpastatin might induce VSMC contraction mediated by Cav1.2 channels on VSMC.
Paper: Perivascular Adipose Tissue Regulates Vascular Function by Targeting Vascular Smooth Muscle Cells. Lin Chang, et al. Arterioscler Thromb Vasc Biol. ;40(5):1094-1109. PMC7441816, F2
Pathway figure: PVAT regulates VSMC dilation and contraction
